Lipopolysaccharide Biosynthesis / Recycling in Klebsiella pneumoniae subsp. pneumoniae MGH 78578
Subsystem of iYL1228, a genome-scale metabolic model of Klebsiella pneumoniae subsp. pneumoniae MGH 78578. It holds 43 reactions and 30 genes.

1. Core oligosaccharide lipid A transport via ABC system (periplasm) (COLIPAabcpp)
   ATP C10H12N5O13P3 [cytosol] + Core oligosaccharide lipid A [cytosol] + H2O [cytosol] => ADP C10H12N5O10P2 [cytosol] + Core oligosaccharide lipid A [periplasm] + H+ [cytosol] + Phosphate [cytosol]
   Genes: msbA [KPN_00941]

2. 4-amino-4-deoxy-L-arabinotransferase (LPS lipid A modification, periplasmic face of membrane)) (LA4NTpp)
   Core oligosaccharide lipid A + Undecaprenyl phosphate-4-amino-4-deoxy-L-arabinose => 4-Amino-4-deoxy-L-arabinose modified core oligosaccharide lipid A + Undecaprenyl phosphate  (periplasm)
   Genes: arnT [KPN_03843]

3. Undecaprenyl phosphate transport (cytoplasm to periplasm) (UDCPPtppi)
   Undecaprenyl phosphate [periplasm] => Undecaprenyl phosphate [cytosol]

4. Undecaprenyl phosphate-L-Ara4FN transferase (UPLA4FNT)
   Undecaprenyl phosphate + Uridine 5''-diphospho-{beta}-4-deoxy-4-formamido-L-arabinose => Undecaprenyl phosphate-4-amino-4-formyl-L-arabinose + UDP C9H11N2O12P2  (cytosol)
   Genes: yfbF [KPN_03846]

5. Undecaprenyl phosphate-L-Ara4FN formylase (UPLA4FNF)
   H2O + Undecaprenyl phosphate-4-amino-4-formyl-L-arabinose => Formate + Undecaprenyl phosphate-4-amino-4-deoxy-L-arabinose  (cytosol)

6. Enterobacterial common antigen transferase (flippase, cytoplasm to periplasm) (ECAtpp)
   Undecaprenyl-diphospho N-acetylglucosamine-N-acetylmannosaminuronate-N-acetamido-4,6-dideoxy-D-galactose [cytosol] => Undecaprenyl-diphospho N-acetylglucosamine-N-acetylmannosaminuronate-N-acetamido-4,6-dideoxy-D-galactose [periplasm]
   Genes: wzx [KPN_04292]

7. Enterobacterial common antigen polymerase (periplasm) (ECAP1pp)
   2 Undecaprenyl-diphospho N-acetylglucosamine-N-acetylmannosaminuronate-N-acetamido-4,6-dideoxy-D-galactose => (enterobacterial common antigen)x2 undecaprenyl-diphosphate + H+ + Undecaprenyl diphosphate  (periplasm)
   Genes: wzz [KPN_04285] and wzy [KPN_04294]

8. Enterobacterial common antigen polymerase (periplasm) (ECAP2pp)
   (enterobacterial common antigen)x2 undecaprenyl-diphosphate + Undecaprenyl-diphospho N-acetylglucosamine-N-acetylmannosaminuronate-N-acetamido-4,6-dideoxy-D-galactose => (enterobacterial common antigen)x3 undecaprenyl-diphosphate + H+ + Undecaprenyl diphosphate  (periplasm)
   Genes: wzz [KPN_04285] and wzy [KPN_04294]

9. Enterobacterial common antigen polymerase (periplasm) (ECAP3pp)
   (enterobacterial common antigen)x3 undecaprenyl-diphosphate + Undecaprenyl-diphospho N-acetylglucosamine-N-acetylmannosaminuronate-N-acetamido-4,6-dideoxy-D-galactose => (enterobacterial common antigen)x4 undecaprenyl-diphosphate + H+ + Undecaprenyl diphosphate  (periplasm)
   Genes: wzz [KPN_04285] and wzy [KPN_04294]

10. UDP-galacturonate 4-epimerase (GLA)
   NAD+ + UDPgalacturonate <=> 2 H+ + NADH + UDP-D-glucuronate  (cytosol)
   Genes: uge [KPN_02492]

11. UDP-glucuronate C-4'' decarboxylase (UDPGDC), EC 1.1.1.305
   NAD+ + UDP-D-glucuronate => CO2 + NADH + UDP-4-keto-pyranose  (cytosol)
   Genes: yfbG [KPN_03845]

12. UDP-4''-ketopentose:UDP-4-amino-4-deoxy-L-arabinose aminotransferase (UDPKAAT), EC 2.6.1.87
   L-Glutamate + UDP-4-keto-pyranose <=> 2-Oxoglutarate + Uridine 5''-diphospho-{beta}-4-deoxy-4-amino-L-arabinose  (cytosol)
   Genes: yfbE [KPN_03847]

13. UDP-L-Ara4N formyltransferase (ULA4NFT), EC 2.1.2.13
   10-Formyltetrahydrofolate + Uridine 5''-diphospho-{beta}-4-deoxy-4-amino-L-arabinose => H+ + 5,6,7,8-Tetrahydrofolate + Uridine 5''-diphospho-{beta}-4-deoxy-4-formamido-L-arabinose  (cytosol)
   Genes: yfbG [KPN_03845]

14. KDO(2)-lipid IV A transport via vector (periplasm to extracellular) (K2L4Atex)
   KDO(2)-lipid IV(A) [periplasm] => KDO(2)-lipid IV(A) [extracellular space]

15. 3-deoxy -D-manno-octulosonic -acid 8-phosphate synthase (KDOPS), EC 2.5.1.55
   D-Arabinose 5-phosphate + H2O + Phosphoenolpyruvate => 3-Deoxy-D-manno-octulosonate 8-phosphate + Phosphate  (cytosol)
   Genes: kdsA [KPN_02230]

16. 3-deoxy-manno-octulosonate-8-phosphatase (KDOPP), EC 3.1.3.45
   H2O + 3-Deoxy-D-manno-octulosonate 8-phosphate => 3-Deoxy-D-manno-2-octulosonate + Phosphate  (cytosol)
   Genes: yrbI [KPN_03608]

17. 3-deoxy-manno-octulosonate cytidylyltransferase (KDOCT2), EC 2.7.7.38
   CTP C9H12N3O14P3 + 3-Deoxy-D-manno-2-octulosonate => CMP-3-deoxy-D-manno-octulosonate + Diphosphate  (cytosol)
   Genes: kdsB [KPN_00945]

18. 3-deoxy-D-manno-octulosonic acid transferase (MOAT), EC 2.4.99.12
   CMP-3-deoxy-D-manno-octulosonate + 2,3,2'3'-Tetrakis(beta-hydroxymyristoyl)-D-glucosaminyl-1,6-beta-D-glucosamine 1,4'-bisphosphate => CMP C9H12N3O8P + H+ + KDO-lipid IV(A)  (cytosol)
   Genes: waaA [KPN_03972]

19. 3-deoxy-D-manno-octulosonic acid transferase (MOAT2), EC 2.4.99.13
   CMP-3-deoxy-D-manno-octulosonate + KDO-lipid IV(A) => CMP C9H12N3O8P + H+ + KDO(2)-lipid IV(A)  (cytosol)
   Genes: waaA [KPN_03972]

20. Endotoxin Synthesis (lauroyl transferase) (EDTXS1), EC 2.3.1.241
   Dodecanoyl-ACP (n-C12:0ACP) + KDO(2)-lipid IV(A) => Acyl carrier protein + KDO(2)-lipid IV(A) with laurate  (cytosol)
   Genes: htrB [KPN_01068]

21. UDP-N-acetylglucosamine acyltransferase (UAGAAT), EC 2.3.1.129
   (R)-3-Hydroxytetradecanoyl-[acyl-carrier protein] + UDP-N-acetyl-D-glucosamine <=> Acyl carrier protein + UDP-3-O-(3-hydroxytetradecanoyl)-N-acetylglucosamine  (cytosol)
   Genes: lpxA [KPN_00194]

22. UDP-3-O-acetylglucosamine deacetylase (UHGADA), EC 3.5.1.108
   H2O + UDP-3-O-(3-hydroxytetradecanoyl)-N-acetylglucosamine => Acetate + UDP-3-O-(3-hydroxytetradecanoyl)-D-glucosamine  (cytosol)
   Genes: lpxC [KPN_00100]

23. UDP-3-O-(3-hydroxymyristoyl)glucosamine acyltransferase (U23GAAT), EC 2.3.1.191
   (R)-3-Hydroxytetradecanoyl-[acyl-carrier protein] + UDP-3-O-(3-hydroxytetradecanoyl)-D-glucosamine => Acyl carrier protein + H+ + UDP-2,3-bis(3-hydroxytetradecanoyl)glucosamine  (cytosol)
   Genes: lpxD [KPN_00192]

24. Lipid A disaccaride synthase (LPADSS), EC 2.4.1.182
   2,3-Bis(3-hydroxytetradecanoyl)-beta-D-glucosaminyl 1-phosphate + UDP-2,3-bis(3-hydroxytetradecanoyl)glucosamine => H+ + Lipid A Disaccharide + UDP C9H11N2O12P2  (cytosol)
   Genes: lpxB [KPN_00195]

25. UDP-sugar hydrolase (USHD), EC 3.6.1.54
   H2O + UDP-2,3-bis(3-hydroxytetradecanoyl)glucosamine => 2 H+ + 2,3-Bis(3-hydroxytetradecanoyl)-beta-D-glucosaminyl 1-phosphate + UMP C9H11N2O9P  (cytosol)
   Genes: ybbF [KPN_00480]

26. Endotoxin Synthesis (myristoyl transferase) (EDTXS2), EC 2.3.1.243
   KDO(2)-lipid IV(A) with laurate + Myristoyl-ACP (n-C14:0ACP) => Acyl carrier protein + KDO(2)-lipid (A)  (cytosol)
   Genes: msbB [KPN_02370]

27. Heptosyltransferase I (LPS core synthesis) (HEPT1), EC 2.4
   ADP-L-glycero-D-manno-heptose + KDO(2)-lipid (A) => ADP C10H12N5O10P2 + H+ + Heptosyl-kdo2-lipidA  (cytosol)
   Genes: waaC [KPN_03965]

28. Heptosyltransferase II (LPS core synthesis) (HEPT2), EC 2
   ADP-L-glycero-D-manno-heptose + Heptosyl-kdo2-lipidA => ADP C10H12N5O10P2 + H+ + Heptosyl-heptosyl-kdo2-lipidA  (cytosol)
   Genes: waaF [KPN_03964]

29. Lipid A transport via ABC system (periplasm) (LIPAabcpp)
   ATP C10H12N5O13P3 [cytosol] + H2O [cytosol] + KDO(2)-lipid (A) [cytosol] => ADP C10H12N5O10P2 [cytosol] + H+ [cytosol] + KDO(2)-lipid (A) [periplasm] + Phosphate [cytosol]
   Genes: msbA [KPN_00941]

30. Phosphoethanolamine transferase (c-C16:1) (PETNT161pp)
   KDO(2)-lipid (A) + Phosphatidylethanolamine (dihexadec-9enoyl, n-C16:1) => 1,2-Diacyl-sn-glycerol (dihexadec-9-enoyl, n-C16:1) + Phosphoethanolamine KDO(2)-lipid (A)  (periplasm)
   Genes: yhjW [KPN_03904]

31. Phosphoethanolamine transferase (c-C16:1) (PETNT181pp)
   KDO(2)-lipid (A) + Phosphatidylethanolamine (dioctadec-11-enoyl, n-C18:1) => 1,2-Diacyl-sn-glycerol (dioctadec-11-enoyl, n-C18:1) + Phosphoethanolamine KDO(2)-lipid (A)  (periplasm)
   Genes: yhjW [KPN_03904]

32. Endotoxin Synthesis (palmitoleoyl ACP) (EDTXS3)
   Cis-hexadec-9-enoyl-[acyl-carrier protein] (n-C16:1) + KDO(2)-lipid IV(A) => Acyl carrier protein + KDO(2)-lipid IV(A) with palmitoleoyl  (cytosol)
   Genes: KPN_01167

33. Endotoxin Synthesis (myristoyl transferase) (EDTXS4)
   KDO(2)-lipid IV(A) with palmitoleoyl + Myristoyl-ACP (n-C14:0ACP) => Acyl carrier protein + Cold adapted KDO(2)-lipid (A)  (cytosol)
   Genes: msbB [KPN_02370]

34. Lipid (cold) A transport via ABC system (periplasm) (LIPACabcpp)
   ATP C10H12N5O13P3 [cytosol] + H2O [cytosol] + Cold adapted KDO(2)-lipid (A) [cytosol] => ADP C10H12N5O10P2 [cytosol] + H+ [cytosol] + Cold adapted KDO(2)-lipid (A) [periplasm] + Phosphate [cytosol]
   Genes: msbA [KPN_00941]

35. Cold lipid A transport via vector (periplasm to extracellular) (CLIPAtex)
   Cold adapted KDO(2)-lipid (A) [periplasm] => Cold adapted KDO(2)-lipid (A) [extracellular space]

36. Core oligosaccharide lipid A:hexadecanoate transferase (n-C16:0) (extracellular membrane) (LIPAHT2ex)
   Core oligosaccharide lipid A + H+ + Hexadecanoate (n-C16:0) => H2O + Hepta-acylated core oligosaccharide lipid A (E. coli)  (extracellular space)
   Genes: crcA [KPN_00655]

37. Lipid A:hexadecanoate transferase (n-C16:0) (extracellular membrane) (LIPAHTex)
   H+ + Hexadecanoate (n-C16:0) + KDO(2)-lipid (A) => H2O + Hepta-acylated KDO(2)-lipid (A)  (extracellular space)
   Genes: crcA [KPN_00655]

38. Sedoheptulose 7-phosphate isomerase (S7PI), EC 5.3.1.28
   Sedoheptulose 7-phosphate => D-Glycero-D-manno-heptose 7-phosphate  (cytosol)
   Genes: lpcA [KPN_00236]

39. D-glycero-D-manno-heptose 7-phosphate kinase (GMHEPK)
   ATP C10H12N5O13P3 + D-Glycero-D-manno-heptose 7-phosphate => ADP C10H12N5O10P2 + D-Glycero-D-manno-heptose 1,7-bisphosphate + H+  (cytosol)
   Genes: ygiE [KPN_03453]

40. D-glycero-D-manno-heptose 1,7-bisphosphate phosphatase (GMHEPPA)
   D-Glycero-D-manno-heptose 1,7-bisphosphate + H2O => D-Glycero-D-manno-heptose 1-phosphate + Phosphate  (cytosol)
   Genes: gmhB [KPN_00214]

41. D-glycero-D-manno-hepose 1-phosphate adenyltransferase (GMHEPAT), EC 2.7.7.70
   ATP C10H12N5O13P3 + D-Glycero-D-manno-heptose 1-phosphate + H+ => ADP-D-glycero-D-manno-heptose + Diphosphate  (cytosol)
   Genes: ygiE [KPN_03453]

42. ADP-D-glycero-D-manno-heptose epimerase (AGMHE), EC 5.1.3.20
   ADP-D-glycero-D-manno-heptose => ADP-L-glycero-D-manno-heptose  (cytosol)
   Genes: hldD [KPN_03963]

43. Heptosyltransferase III (LPS core synthesis) (HEPT3)
   ADP-L-glycero-D-manno-heptose + Phospho-heptosyl-heptosyl-kdo2-lipidA => ADP C10H12N5O10P2 + H+ + Heptosyl-phospho-heptosyl-heptosyl-kdo2-lipidA  (cytosol)
   Genes: waaQ [KPN_03968]

Genes: hldD, msbA, htrB, msbB, KPN_01167, wzz, wzy, wzx, uge, ygiE, gmhB, waaC, waaF, waaQ, kdsB, yrbI, kdsA, arnT, waaA, crcA, lpxB, yhjW, lpcA, yfbG, yfbE, lpxC, lpxD, yfbF, lpxA, ybbF